Antizyme inhibitor 1 (gene AZIN1, UniProt O14977, HMDBP10712, locus 8q22.3); also called AZI, Ornithine decarboxylase antizyme inhibitor

Organism: Homo sapiens
Type: enzyme
General function: Involved in catalytic activity
Specific function: Regulates cellular polyamine homeostasis. Inhibits antizyme-dependent ornithine decarboxylase degradation by binding to antizyme
Domains: Orn_Arg_deC_N (PF02784), Orn_DAP_Arg_deC (PF00278)

Associated metabolites
Ornithine

Gene Ontology
Function: catalytic activity
Process: polyamine metabolic process; metabolic process; polyamine biosynthetic process; cellular biogenic amine metabolic process; cellular amino acid derivative metabolic process; cellular amino acid and derivative metabolic process; cellular metabolic process

References
PMID 15489334, PMID 16421571, PMID 9349715